decabromobiphenyl ether
Pimephales promelas, Comparative Toxicogenomics Database, MeSH C010902

Decabromobiphenyl ether results in increased expression of mRNA:
- DIO1, DIO2, SLC16A2, SLCO1C1, THRA, THRB (PMID 23899252)

Effects on cell and tissue processes:
- decabromobiphenyl ether results in decreased thyroid hormone generation (PMID 23899252)
- decabromobiphenyl ether results in decreased thyroid hormone mediated signaling pathway (PMID 23899252)
